Lipid transport
Organism: Homo sapiens
Source: UniProt keyword, keyword

Members (174):
ABCA12, ABCA13, ABCA3, ABCA5, ABCA7, ABCA8, ABCB1, ABCB11, ABCB4, ABCC1, ABCC10, ABCC11, ABCC2, ABCC3, ABCC4, ABCG1, ABCG2, ABCG4, ABCG5, ABCG8, ANO3, ANO4, ANO6, ANO7, ANO9, APOA1, APOA2, APOA4, APOA5, APOB, APOBR, APOC1, APOC2, APOC3, APOC4, APOE, APOF, APOL1, APOL2, APOL3, APOL4, APOL5, APOL6, APOM, APOO, ARV1, ATG2A, ATG2B, ATG9A, ATG9B
ATP10A, ATP10B, ATP10D, ATP11A, ATP11B, ATP11C, ATP8A1, ATP8A2, ATP8B1, ATP8B2, ATP8B3, ATP8B4, ATP9A, ATP9B, C2CD2L, CD36, CERT1, CETP, CIDEC, CLPTM1L, CPTP, ESYT1, ESYT2, ESYT3, FABP5, FABP6, GLTP, GOT2, GRAMD1A, GRAMD1B, GRAMD1C, GULP1, HDLBP, LBP, LDLR, LPA, MFSD2A, MFSD2B, MTTP, NAXE, NPC1, NPC2, OSBP, OSBP2, OSBPL10, OSBPL11, OSBPL1A, OSBPL2, OSBPL3, OSBPL5
OSBPL6, OSBPL7, OSBPL8, OSBPL9, PCTP, PDZD8, PITPNA, PITPNB, PITPNC1, PLEKHA8, PLSCR1, PLSCR3, PLTP, PRELID1, PRELID3A, RELCH, SCP2, SERPINA5, SIGMAR1, SLC10A1, SLC10A2, SLC10A6, SLC13A3, SLC22A24, SLC22A8, SLC22A9, SLC25A10, SLC25A11, SLC25A20, SLC25A21, SLC27A1, SLC27A2, SLC27A3, SLC27A4, SLC27A5, SLC27A6, SLC43A3, SLC51A, SLC51B, SLCO1A2, SLCO1B1, SLCO1B3, SLCO1B3-SLCO1B7, SLCO1C1, SLCO2A1, SPART, SPNS1, SPNS2, SPNS3, STAR
STARD10, STARD3, STARD4, STARD5, STARD6, STOML1, TEX2, TMEM30A, TMEM30B, TMEM41B, TNFAIP8L3, TRIAP1, TSPO, VDAC1, VDAC2, VLDLR, VMP1, VPS13A, VPS13B, VPS13C, VPS13D, VPS51, YJEFN3, ZDHHC5